The Pecanex-like Protein 2 (PCNX2) Family (TC 9.A.80)
=====================================================

Transporter Classification Database family. Class 9: Incompletely Characterized Transport Systems; subclass 9.A: Recognized transporters of unknown biochemical mechanism. 5 transport systems.

9.A.80.1.1  The pecanex-like protein 2, PCNX2 or PCNXL2, of 2137 aas and posslbly 17 TMSs in a 3 (N-terminal) + 14 (residues 840 - 1330) in a 6 + 2 + 6 TMS arrangement. It is a tumor suppressor that regulates the Notch signaling pathway (Naveed et al. 2018). It may play a role in tumorigenesis of colorectal carcinomas, and is characterized by high mutational frequencies and biallelic mutations colorectal tumors.
  Example: PCNX2 of Homo sapiens
  Substrates: proton
  Protein: PCNX2 (A6NKB5) - Pecanex-like protein 2 - Homo sapiens (Human) - 15 TMS

9.A.80.1.2  Protein pecanex isoform X1, PCNX1, of 2538 aas and as many as 19 TMSs in a 2 (N-terminal) + 8 + 8 (residues 1000 - 1580) + possibly 1 (at ~residue 1910) TMS arrangement.
  Example: PCNX1 of Contarinia nasturtii (swede midge)
  Protein: XP_031624389.1 - protein pecanex isoform X1 - Contarinia nasturtii - 16 TMS

9.A.80.1.3  Pecanex-like protein, PCNX1, of 1267 aas and possibly 14 TMSs in a 3 or 4 (N-terminal; residues residues 50 - 150) + 8 (residues 200 - 460), and possibly + 2 more TMSs, distant to each other.
  Example: PCNX1 of Hypomesus transpacificus
  Protein: XP_046907484.1 - pecanex-like protein 1 - Hypomesus transpacificus - 9 TMS

9.A.80.1.4  Uncharacterized protein of 1986 aas and 19 TMSs in a 3 (N-terminal; residues 1 - 100) + 8 + 8 (residues 650 - 1180).
  Example: UP of Rotaria magnacalcarata
  Protein: CAF1614801.1 - unnamed protein product - Rotaria magnacalcarata - 16 TMS

9.A.80.1.5  Pecanex-like protein 4 of 1251 aas and as many as 18 TMSs, 16 of which are included in residues 40 - 720 aas, in pairs of TMSs, plus two possible TMSs nearer the C-terminus. This protein sequence could be a fragment without its N-terminal region.
  Example: PCNX4 of Strongylocentrotus purpuratus
  Protein: XP_011674862.1 - pecanex-like protein 4 - Strongylocentrotus purpuratus - 15 TMS